Polyphosphate kinase (gene PPK, UniProt A7H220, HMDBP14033); also called ATP-polyphosphate phosphotransferase, Polyphosphoric acid kinase

Organism: Campylobacter jejuni subsp. doylei 269.97
EC: 2.7.4.1
Specific function: Catalyzes the reversible transfer of the terminal phosphate of ATP to form a long-chain polyphosphate (polyP).
Domains: PP_kinase (PF02503), PP_kinase_C (PF13090), PP_kinase_C_1 (PF17941), PP_kinase_N (PF13089)

Pathways:
Oxidative phosphorylation (map00190); RNA degradation (map03018)

Associated metabolites:
Phosphohistidine

Gene Ontology:
Biological process: polyphosphate biosynthetic process
Cellular component: polyphosphate kinase complex
Molecular function: metal ion binding; ATP binding; polyphosphate kinase activity